Caption: Vitamin B12 and the microbiome. (a) The structures of the lower ligands found in cobamides. (b) Possible pathways for cobamide acquisition in the human microbiome. (c) The structure of pseudocobalamin with the cleavage sites of remodeling enzymes (CbiZ and CbiR) indicated with dashed lines
Paper: Novel chemistry and structural perspectives in vitamin B12-dependent radical SAM enzymes. Olivier Berteau, et al. Chem Sci. 2026 Feb 24;17(12). PMC12931638, F2
Pathway figure: Novel chemistry and structural perspectives in vitamin B12-dependent radical SAM enzymes
